3,17-Didehydrostemmadenine <=> 17-Dehydropreakuammicine + H+
KEGG reaction R13329

Equation:
3,17-Didehydrostemmadenine <=> 17-Dehydropreakuammicine + H+

Compounds:
* H+ (C00080, H)
* 17-Dehydropreakuammicine (C22922, C21H22N2O3)
* 3,17-Didehydrostemmadenine (C22936, C21H23N2O3)

Enzymes:
* (19E)-geissoschizine oxidase (EC 1.14.19.80)

Orthologs:
* (19E)-geissoschizine oxidase (GO, K27780)
